mannose
Organism: Homo sapiens
Source: Almen2009, functional category of intercellular communication
Parent category: receptor

Members (4):
- LY75, MRC1, MRC2, PLA2R1